signal transduction through il1r
Signed pathway graph from BioCarta. Organism: Homo sapiens.
Genes (22): ECSIT, IFNA1, IFNB1, IL1A, IL1B, IL1R1, IL1RAP, IL1RN, IL6, MAP2K3, MAP2K6, MAP3K1, MAP4K4, MAPK14, MAPK8, MYD88, RELA, TAB1, TAB2, TNF, TOLLIP, TRAF6

- RELA/p50 activates or gives rise to (+) RELA/p50
- RELA/p50 activates transcription of (+) TGF-beta; IFNB1; IL6; IFNA1; TNF
- RELA/p50 promotes (+) degradation (process)
- PBP inhibits (-) MAP2K3; IKK2/IKK3/IKK1
- PBP suppresses (-) protein ubiquitination (process)
- I-kappa-B-alpha/RELA/p50/ubiquitin promotes (+) protein ubiquitination (process); degradation (process)
- IL-1-alpha/IL-1RI/IL-1RAcP/TOLLIP/MYD88/IRAKs is a complex of IL1RN, IRAKs, MYD88, TOLLIP, IL1RAP, IL1R1, IL1A
- IL-1-alpha/IL-1RI/IL-1RAcP/TOLLIP/MYD88/IRAKs activates or gives rise to (+) TRAF6
- IL-1-beta/IL-1RI/IL-1RAcP/TOLLIP/MYD88/IRAKs is a complex of IL1RN, IRAKs, MYD88, TOLLIP, IL1RAP, IL1R1, IL1B
- IL-1-beta/IL-1RI/IL-1RAcP/TOLLIP/MYD88/IRAKs activates or gives rise to (+) TRAF6
- TRAF6 activates or gives rise to (+) SITPEC; TAK1/TAB1/TAB2
- TAK1/TAB1/TAB2 activates or gives rise to (+) MAP2K3; MAP4K4
- MAP4K4 activates or gives rise to (+) IKK2/IKK3/IKK1
- SITPEC activates or gives rise to (+) MAP3K1
- MAP3K1 activates or gives rise to (+) MAP2K3; IKK2/IKK3/IKK1
- IKK2/IKK3/IKK1 promotes (+) protein ubiquitination (process)
- p50/RELA/I-kappa-B-alpha promotes (+) protein ubiquitination (process)
- MAP2K3 activates or gives rise to (+) MAP2K6; MAPK8; MAPK14
- MAP2K6 activates or gives rise to (+) MAPK8; MAPK14; MAP2K6; MAP2K3
- MAPK14 activates or gives rise to (+) AP-1
- MAPK8 activates or gives rise to (+) AP-1
- AP-1 activates transcription of (+) TNF; IFNA1; TGF-beta; IFNB1; IL6